MNXR159098: Lecithin-Cholesterol Acyltransferase, Formation of 1-Oleoylglycerophosphocholine (Delta 9)

Reaction: Cholesterol ester (from FULLR2) + 1-(9Z-octadecenoyl)-sn-glycero-3-phosphocholine = cholesterol + phosphatidylcholine(1+)
Not balanced or not checked.
Compounds:
- Cholesterol ester (from FULLR2) (MNXM10930; biggM:xolest2_hs), C28H45O2*, charge 0, SMILES [*]C(=O)O[C@H]1CC[C@@]2(C)C(=CC[C@H]3[C@@H]4CC[C@H]([C@H](C)CCCC(C)C)[C@@]4(C)CC[C@@H]32)C1
- 1-(9Z-octadecenoyl)-sn-glycero-3-phosphocholine (MNXM728252; chebi:28610), C26H52NO7P, charge 0, SMILES CCCCCCCC/C=C\CCCCCCCC(=O)OC[C@@H](O)COP(=O)([O-])OCC[N+](C)(C)C
- cholesterol (MNXM726122; chebi:16113), C27H46O, charge 0, SMILES CC(C)CCC[C@@H](C)[C@H]1CC[C@H]2[C@@H]3CC=C4C[C@@H](O)CC[C@]4(C)[C@H]3CC[C@]12C
- phosphatidylcholine(1+) (MNXM726687; chebi:49183), C10H19NO8P*2, charge 1, SMILES [*]C(=O)OCC(COP(=O)(O)OCC[N+](C)(C)C)OC([*])=O

The same reaction in each source database:
- BiGG LCAT11e (Lecithin-Cholesterol Acyltransferase, Formation of 1-Oleoylglycerophosphocholine (Delta 9)): Cholesterol ester (from FULLR2) + 1-Oleoylglycerophosphocholine (Delta 9) = Chsterol c + Phosphatidylcholine (homo sapiens)
